Pathway: L-arginine biosynthesis
Organism: Pseudomonas fluorescens (strain ATCC BAA-477 / NRRL B-23932 / Pf-5)

Class: Amino-acid biosynthesis

Sub-pathway: L-arginine from L-ornithine and carbamoyl phosphate
Step 2 of 3: Argininosuccinate synthase, gene argG (PFL_4853), UniProt Q4K749, EC 6.3.4.5
  L-citrulline + L-aspartate + ATP = 2-(N(omega)-L-arginino)succinate + AMP + diphosphate + H(+) [RHEA:10932]
  Location: Cytoplasm
  Evidence for the pathway: by sequence model
Step 3 of 3: Argininosuccinate lyase, gene argH (PFL_6004), UniProt Q4K3X1, EC 4.3.2.1
  2-(N(omega)-L-arginino)succinate = fumarate + L-arginine [RHEA:24020]
  Location: Cytoplasm
  Evidence for the pathway: by sequence model

Sub-pathway: L-ornithine and N-acetyl-L-glutamate from L-glutamate and N(2)-acetyl-L-ornithine (cyclic)
Step 1 of 1: Arginine biosynthesis bifunctional protein ArgJ, gene argJ (PFL_4780), UniProt Q4K7C2, EC 2.3.1.35, 2.3.1.1
  N(2)-acetyl-L-ornithine + L-glutamate = N-acetyl-L-glutamate + L-ornithine [RHEA:15349]
  L-glutamate + acetyl-CoA = N-acetyl-L-glutamate + CoA + H(+) [RHEA:24292]
  Location: Cytoplasm
  Function: Catalyzes two activities which are involved in the cyclic version of arginine biosynthesis: the synthesis of N-acetylglutamate from glutamate and acetyl-CoA as the acetyl donor, and of ornithine by transacetylation between N(2)-acetylornithine and glutamate.
  Evidence for the pathway: by sequence model

Sub-pathway: N(2)-acetyl-L-ornithine from L-glutamate
Step 1 of 4: Amino-acid acetyltransferase, gene argA (PFL_5941), UniProt Q4K434, EC 2.3.1.1
  L-glutamate + acetyl-CoA = N-acetyl-L-glutamate + CoA + H(+) [RHEA:24292]
  Location: Cytoplasm
  Evidence for the pathway: by sequence model
Step 1 of 4: Arginine biosynthesis bifunctional protein ArgJ, gene argJ (PFL_4780), UniProt Q4K7C2, EC 2.3.1.35, 2.3.1.1
  N(2)-acetyl-L-ornithine + L-glutamate = N-acetyl-L-glutamate + L-ornithine [RHEA:15349]
  L-glutamate + acetyl-CoA = N-acetyl-L-glutamate + CoA + H(+) [RHEA:24292]
  Location: Cytoplasm
  Function: Catalyzes two activities which are involved in the cyclic version of arginine biosynthesis: the synthesis of N-acetylglutamate from glutamate and acetyl-CoA as the acetyl donor, and of ornithine by transacetylation between N(2)-acetylornithine and glutamate.
  Evidence for the pathway: by sequence model
Step 2 of 4: Acetylglutamate kinase, gene argB (PFL_6055), UniProt Q4K3S0, EC 2.7.2.8
  N-acetyl-L-glutamate + ATP = N-acetyl-L-glutamyl 5-phosphate + ADP [RHEA:14629]
  Location: Cytoplasm
  Evidence for the pathway: by sequence model
